Dichlorvos
Xeropicta derbentina, Comparative Toxicogenomics Database, MeSH D004006

Dichlorvos results in decreased activity of protein:
- ACHE (PMID 18775593)

Interactions in context:
- pralidoxime inhibits the reaction [Dichlorvos results in decreased activity of ACHE protein] (PMID 18775593)
